CTP biosynthesis via de novo pathway in Mesomycoplasma hyopneumoniae (strain 7448) (Mycoplasma hyopneumoniae)

Class: Pyrimidine metabolism

Sub-pathway: UDP from UMP (UMPK route)
Step 1 of 1: Uridylate kinase, gene pyrH (MHP7448_0535), UniProt Q4A7I8, EC 2.7.4.22
  UMP + ATP = UDP + ADP [RHEA:24400]
  Regulation: Inhibited by UTP.
  Location: Cytoplasm
  Evidence for the pathway: by sequence model
